# TC 8.C: Non-ribosomally synthesized toxins that target channels and carriers

Search TCDB:
(?)
Home
Contents
Superfamilies
TC-System
HELP
TCDB is operated by the
Saier Lab Bioinformatics Group
8.C: Non-ribosomally synthesized toxins that target channels, carriers and pumps
View Families
8.C.1
The Picrotoxin (Picrotoxin) Family
8.C.2
The Talatisamine (Talatisamine) Family
8.C.3
The Bilastine (Bilastine) Family
8.C.4
The Macrolide Bisolyngbyaside Inhibitors of Ca2+-ATPases (BLS) Family
8.C.5
The Ivermectin (IVM) Family
8.C.6
The Emodepside (Emodepside) Family
8.C.7
The Mycolactone (Mycolactone) Family
8.C.8
The Celangulin V (CV) Family
8.C.9
The Inhibitor of Protein Kinase (IPK) Family
8.C.10
The Sec61-binding Cytotoxin, Ipomoeassin F (Ipomoeassin) Family
8.C.11
The MS-L6 OxPhos Inhibitor (MS-L6) Family
8.C.12
The Destruxin E Cyclic Peptide Inhibitor (Destruxin) Family

8.C.1  The Picrotoxin (Picrotoxin) Family
8.C.2  The Talatisamine (Talatisamine) Family
8.C.3  The Bilastine (Bilastine) Family
8.C.4  The Macrolide Bisolyngbyaside Inhibitors of Ca2+-ATPases (BLS) Family
8.C.5  The Ivermectin (IVM) Family
8.C.6  The Emodepside (Emodepside) Family
8.C.7  The Mycolactone (Mycolactone) Family
8.C.8  The Celangulin V (CV) Family
8.C.9  The Inhibitor of Protein Kinase (IPK) Family
8.C.10  The Sec61-binding Cytotoxin, Ipomoeassin F (Ipomoeassin) Family
8.C.11  The MS-L6 OxPhos Inhibitor (MS-L6) Family
8.C.12  The Destruxin E Cyclic Peptide Inhibitor (Destruxin) Family